# RABGGTB, Rab geranylgeranyltransferase, beta subunit (Macaca mulatta)

Lipid-related gene in the LIPID MAPS Proteome Database (LMP014748). Gene ID 705421. UniProt F6TFB0.

Alternate names: geranylgeranyl transferase type-2 subunit beta;
Map Location: chromosome:1
GO function: Rab geranylgeranyltransferase activity (IEA)
GO process: protein geranylgeranylation (IEA)
Domains: Geranylgeranyl transferase type-2 subunit beta; Prenyltransferase/squalene oxidase; Terpenoid cyclases/protein prenyltransferase alpha-alpha toroid